SynGO synapse annotation of Rps6ka5
GO-CAM causal activity model. Organism: Mus musculus.
Rationale: Dendritic spine density is increased in enriched WT mice compared to enriched MSK1-/- mice in all three hippocampal regions; GCL, CA1 and CA3. Experimental description: Adult (8- to 10-wk-old)

Annotated activities:
1. activity of Rps6ka5 [knockout, microscopy: PMID 23077336]
   part of: regulation of postsynapse organization (occurs in hippocampal formation) [PMID 23077336]

Gene products: Rps6ka5